DGK1 (CTP-dependent diacylglycerol kinase 1, Q12382), Saccharomyces cerevisiae S288c
============================================================

Lipid metabolism enzyme curated in SwissLipids (SLP:000000046). Curated reactions: 1.

1. 1,2-di-(9Z-octadecenoyl)-sn-glycerol + CTP => 1,2-di-(9Z-octadecenoyl)-sn-glycero-3-phosphate + CDP + H+ (RHEA:43657)